Type: protein
Organism: Homo sapiens

Curated causal relations that act on it:
1. PIP3 (small molecule) up-regulates [this protein] by chemical activation.
  Evidence (PMID 22082875; Homo sapiens): We identified the human wipi protein family and found that wipi-1 specifically binds ptdins(3)p, accumulates at the phagophore and becomes a membrane protein of generated autophagosomes.
2. SMCR8 (Guanine nucleotide exchange protein SMCR8) up-regulates the quantity of [this protein] by transcriptional regulation.
  Evidence (PMID 28169830; Homo sapiens, HEK-293 cell): Global mRNA expression analysis revealed that SMCR8 regulates transcription of several other autophagy genes including [this protein]
3. Cullin4-RBX1-DDB1 (complex: RBX1, CUL4A, DDB1, CRBN) destabilizes [this protein] by polyubiquitination.
  Evidence (PMID 30898011; Homo sapiens, HEK-293 cell): Here we show that [this protein]/ATG18B (WD repeat domain, phosphoinositide interacting 2), an autophagy-related (ATG) protein that plays a critical role in autophagosome biogenesis, is a direct substrate of CUL4-RING ubiquitin ligases (CRL4s)

Regulated entity: WIPI2
Identifier: Q9Y4P8
Protein name: WD repeat domain phosphoinositide-interacting protein 2